# Ubiquitin-protein ligase E3B (gene UBE3B, UniProt Q7Z3V4, HMDBP09323, locus 12q24.11)

Organism: Homo sapiens
Type: enzyme
EC: 2.3.2.26
General function: Involved in acid-amino acid ligase activity
Specific function: E3 ubiquitin-protein ligase which accepts ubiquitin from an E2 ubiquitin-conjugating enzyme in the form of a thioester and then directly transfers the ubiquitin to targeted substrates
Domains: IQ (PF00612), HECT (PF00632)

## Associated metabolites
Adenosine monophosphate; Pyrophosphate; Adenosine triphosphate; Phosphate

## Gene Ontology
Component: intracellular; cell part
Function: acid-amino acid ligase activity; ligase activity, forming carbon-nitrogen bonds; catalytic activity; ligase activity
Process: protein modification process; macromolecule modification; metabolic process; macromolecule metabolic process

## References
PMID 15489334, PMID 18691976, PMID 16541075, PMID 17974005, PMID 12837265